# Deleted entry
EC 1.17.98.1
Class: Oxidoreductases > Acting on CH or CH2 groups > With other, known, physiological acceptors

Comment:
Deleted entry: bile-acid 7alpha-dehydroxylase. Now known to be catalyzed by multiple enzymes.

History:
EC 1.17.98.1 created 2005 as EC 1.17.1.6, transferred 2006 to EC 1.17.99.5, transferred 2014 to EC 1.17.98.1, deleted 2016
